A biochemical reaction

[Equation]
Protodeoxyviolaceinic acid + NADH + H+ + Oxygen <=> Protoviolaceinic acid + NAD+ + H2O

[Compounds]
- H2O (C00001, H2O)
- NAD+ (C00003, C21H28N7O14P2)
- NADH (C00004, C21H29N7O14P2)
- Oxygen (C00007, O2)
- H+ (C00080, H)
- Protodeoxyviolaceinic acid (C21131, C21H15N3O2)
- Protoviolaceinic acid (C21134, C21H15N3O3)

[Substrate-product pairs]
- NAD+ / NADH (RC00001)
- Protodeoxyviolaceinic acid / Protoviolaceinic acid (RC00490)

[Pathways]
- Staurosporine biosynthesis (map00404)
- Metabolic pathways (map01100)
- Biosynthesis of secondary metabolites (map01110)

Name of this reaction: protodeoxyviolaceinate,NADH:O2 oxidoreductase
KEGG reaction R11158

[Enzymes]
- protodeoxyviolaceinate monooxygenase (EC 1.14.13.217)

[Orthologs]
- protodeoxyviolaceinate monooxygenase (vioD, K20089)

[Comment]
- NADPH (see R11134)

[Cross-references]
- RHEA: 49375
